acyl-lipid omega-6 desaturase (cytochrome b5)
EC 1.14.19.22
Class: Oxidoreductases > Acting on paired donors, with incorporation or reduction of molecular oxygen > With oxidation of a pair of donors resulting in the reduction of O2 to two molecules of water
Systematic name: 1-acyl-2-oleoyl-sn-glycero-3-phosphocholine,ferrocytochrome-b5:oxygen oxidoreductase (12,13 cis-dehydrogenating)
Also called: oleate desaturase (ambiguous); linoleate synthase (ambiguous); oleoyl-CoA desaturase (incorrect); oleoylphosphatidylcholine desaturase (ambiguous); phosphatidylcholine desaturase (ambiguous); n-6 desaturase (ambiguous); FAD2 (gene name)

Reaction:
an oleoyl-[glycerolipid] + 2 ferrocytochrome b5 + O2 + 2 H+ = a linoleoyl-[glycerolipid] + 2 ferricytochrome b5 + 2 H2O

Substrates:
oleoyl-[glycerolipid]; ferrocytochrome b5; O2; H+

Products:
linoleoyl-[glycerolipid]; ferricytochrome b5; H2O

Comment:
This microsomal enzyme introduces a cis double bond in fatty acids attached to lipid molecules at a location 6 carbons away from the methyl end of the fatty acid. The distance from the carboxylic acid end of the molecule does not affect the location of the new double bond. The most common substrates are oleoyl groups attached to either the sn-1 or sn-2 position of the glycerol backbone in phosphatidylcholine. cf. EC 1.14.19.23, acyl-lipid omega-6 desaturase (ferredoxin).

Orthologs:
omega-6 fatty acid desaturase / acyl-lipid omega-6 desaturase (Delta-12 desaturase) (FAD2, K10256): Arabidopsis FAD2

History:
EC 1.14.19.22 created 1984 as EC 1.3.1.35, transferred 2015 to EC 1.14.19.22

References:
Pugh EL and Kates M. Characterization of a membrane-bound phospholipid desaturase system of candida lipolytica. Biochim Biophys Acta 380:442-53 (1975) PMID:166662
Slack CR et al. Evidence for an oleoyl phosphatidylcholine desaturase in microsomal preparations from cotyledons of safflower (Carthamus tinctorius) seed. Biochem J 179:649-56 (1979) PMID:475773
Stymne S and Appelqvist LA. The biosynthesis of linoleate from oleoyl-CoA via oleoyl-phosphatidylcholine in microsomes of developing safflower seeds. Eur J Biochem 90:223-9 (1978) PMID:710426
Smith MA et al. Electron-transport components of the 1-acyl-2-oleoyl-sn-glycero-3-phosphocholine  delta 12-desaturase (delta 12-desaturase) in microsomal preparations from developing safflower (Carthamus tinctorius L.) cotyledons. Biochem J 272:23-9 (1990) PMID:2264826
Kearns EV et al. The role of cytochrome b5 in delta 12 desaturation of oleic acid by microsomes of safflower (Carthamus tinctorius L.). Arch Biochem Biophys 284:431-6 (1991) PMID:1989527
Miquel M and Browse J. Arabidopsis mutants deficient in polyunsaturated fatty acid synthesis. Biochemical and genetic characterization of a plant oleoyl-phosphatidylcholine desaturase. J Biol Chem 267:1502-9 (1992) PMID:1730697
